MIR4436B2 (Homo sapiens): relations recorded in Comparative Toxicogenomics Database

MIR4436B2 is affected by chromium(6+) [PMID 35101437].